acetyl-CoA:2-oxoadipate C-acetyltransferase (thioester-hydrolysing, carboxymethyl forming)
KEGG reaction R08331

Equation:
2-Oxoadipate + Acetyl-CoA + H2O <=> (R)-(Homo)2-citrate + CoA

Compounds:
  H2O (C00001, H2O)
  CoA (C00010, C21H36N7O16P3S)
  Acetyl-CoA (C00024, C23H38N7O17P3S)
  2-Oxoadipate (C00322, C6H8O5)
  (R)-(Homo)2-citrate (C16583, C8H12O7)

Substrate-product pairs:
  CoA / Acetyl-CoA (RC00004)
  2-Oxoadipate / (R)-(Homo)2-citrate (RC00067)

Pathways:
  Methane metabolism (map00680)
  Metabolic pathways (map01100)
  Microbial metabolism in diverse environments (map01120)
  2-Oxocarboxylic acid metabolism (map01210)
  Biosynthesis of cofactors (map01240)

Modules:
  2-Oxocarboxylic acid chain extension, 2-oxoglutarate => 2-oxoadipate => 2-oxopimelate => 2-oxosuberate (M00608)

Enzymes:
  (EC 2.3.3.-)

Orthologs:
  methanogen homocitrate synthase (aksA, K10977)

Cross-references:
  RHEA: 44927

References:
  Howell DM et al. Identification of enzymes homologous to isocitrate dehydrogenase that are involved in coenzyme B and leucine biosynthesis in methanoarchaea. J Bacteriol 182:5013-6 (2000) PMID:10940051
